Pathway: dUMP biosynthesis
Organism: Methanospirillum hungatei JF-1 (strain ATCC 27890 / DSM 864 / NBRC 100397 / JF-1)

Class: Pyrimidine metabolism

Sub-pathway: dUMP from dCTP
Step 1 of 1: dCTP deaminase, dUMP-forming, gene dcd (Mhun_1008), UniProt Q2FQM7, EC 3.5.4.30
  dCTP + 2 H2O = dUMP + NH4(+) + diphosphate [RHEA:19205]
  Function: Bifunctional enzyme that catalyzes both the deamination of dCTP to dUTP and the hydrolysis of dUTP to dUMP without releasing the toxic dUTP intermediate.
  Evidence for the pathway: by sequence model
